Causal activity model. Organism: Homo sapiens.

1. chromatin-protein adaptor activity, enabled by MCPH1 [PMID 16217032]
   input: CHD4 [PMID 19525936]
   occurs in: site of DNA damage [PMID 16217032]
   part of: double-strand break repair via homologous recombination [PMID 16217032]
   directly positively regulates (+) step 2 (CHD4 ATP-dependent chromatin remodeler activity) [PMID 22219182]

2. ATP-dependent chromatin remodeler activity, enabled by CHD4 [PMID 22219182]
   occurs in: site of DNA damage [PMID 22219182]
   part of: double-strand break repair via homologous recombination [PMID 22219182]

Gene products: CHD4, MCPH1

Model: CHD4 is involved in double-strand break repair via homologous recombination (Human).